Regulon: PdxR2 regulon
Species: Serratia proteamaculans 568
Database: RegPrecise 3
Biological process: Pyridoxine/pyridoxal homeostasis
Effector: Pyridoxal-5-phosphate
Regulator family: GntR/MocR
Regulator locus tag: Spro_2563
Regulog: PdxR2 - Enterobacteriales
Regulator type: Transcription factor
Size: 4 genes in 2 operons
Method: comparative genomics reconstruction; positions are relative to the first gene's start codon

Regulated operons:
- pdxR2. Site: TTTGAACTAATACAAA at -28 (score 4). Genes: pdxR2 (Spro_2563): Predicted transcriptional regulator of pyridoxine metabolism, GntR/MocR family.
- pdxZ-COG0518-pdxK. Site: TTTGTATTAGTTCAAA at -56 (score 4). Genes: pdxZ (Spro_2564): Short hypothetical protein in pyridoxine metabolism; COG0518 (Spro_2565): Putative glutamine amidotransferase-like protein; pdxK (Spro_2566): Pyridoxal kinase (EC 2.7.1.35).
